Novel Synthetic and Natural Therapies for Traumatic Brain Injury
Novel Synthetic and Natural Therapies for Traumatic Brain Injury. Denise Battaglini, et al. Curr Neuropharmacol. 2021 Oct 18;19(10):1661-1687. PMC8977630, F3

Mechanisms implicated in inflammation after TBI. Following a brain insult, BBB disfunction and cerebral blood vessels alterations are frequent. Tight junction proteins are altered like as pial and intracerebral blood complex. Changes in expression of the tight junctions are accompanied with up-regulation of matrix metalloproteases (MMPs), involved in BBB alteration. Astrocytes become reactive and start proliferating while providing astrogliosis. Cytokines and chemokines are then released by astrocytes, altering the BBB and increasing the expression of transforming growth factor-β (TGF-β) and expression of the water channel aquaporin-4 (AQP4) that is altered after TBI and may contribute to cerebral edema and disruption of the BBB. Meanwhile, innate and adaptive immune responses are activated, converging in element of the complement pathway with the release of proteolytic enzymes. The innate immune response is mainly mediated by the interaction between antigen-presenting cells (APC) and damage-associated molecular patterns (DAMPS) via pattern recognition receptors (PRRs) expressed by a large variety of immune cells including polymorphonucleates, natural killer lymphocytes, macrophages, and dendritic cells. After interacting, APC product chemokines and cytokines. Particularly after TBI, among DAMPS, high-mobility group box 1 chaperone protein (HMGB1) that regulates DNA transcription, adenosine triphosphate (ATP), heat-shock proteins (HSP), and chemokines are liberated promoting inflammation and oxidative stress. Microglia can be polarized into M1 and M2. M1 microglia is associated with the production of pro-inflammatory cytokines and chemokines, and typically involves a tolle-like receptor-4 (TLR-4) signaling after binding to tumor necrosis factor-α (TNF-α), and involving MyD88 and the transcription of NF-kB, thus producing cytokines and chemokines (TNF-α, interleukin-1β (IL-1β), IL-18),; while M2 activated microglia express insulin-like growth factor-1 (IGF-1) and brain-derived neurotrophic factor (BDNF) promoting oligodendrogenesis and neurogenesis, suppressing inflammation and contributing to tissue repair. Microglia activation causes nicotinamide adenine dinucleotide (NADPH) oxidase, inducible nitric oxide synthases (iNOS) and cyclooxygenase (COX-2) synthasis, resulting in reactive product of oxygen (ROS), nitric oxide (NO), prostaglandin-E2 (PGE2). (A higher resolution / colour version of this figure is available in the electronic copy of the article).

Possible Homo sapiens genes, matched automatically to the figure's text: HMGB1, AQP4, MYD88, APC, IGF1, BDNF
Possible Mus musculus genes, matched automatically to the figure's text: Hmgb1, Aqp4, Myd88, Tlr4, Apc, Bdnf
